MNXR178723: TRANS-RXNAVI-26433.ce.brachyexp.CPD-10543_CPD-10543

Reaction: alpha-D-quinovopyranose [side 1] = alpha-D-quinovopyranose [side 2]
Mass and charge balanced. Transport between compartments.

The same reaction in each source database:
- ModelSEED rxn29387 (TRANS-RXNAVI-26433.ce.brachyexp.CPD-10543_CPD-10543): Quinovose [outside] = Quinovose [inside]
